Organism: Homo sapiens
Source: CollecTRI2
Regulator class: DNA-binding transcription factor
Content: signed links from curated resources and from text mining of abstracts (ExTRI2); counts in brackets are statements of an increase or a decrease

Activated targets (1):
- RXRA (retinoid X receptor alpha): ExTRI2; PMID 35320728

Repressed targets (2):
- MEI1 (meiotic double-stranded break formation protein 1): ExTRI2; PMID 35320728
- PRDM7 (PR/SET domain 7): ExTRI2; PMID 35320728

Regulator: ZNF541 (zinc finger protein 541)
